Adenosylcobalamin biosynthesis in Burkholderia orbicola (strain AU 1054)

Class: Cofactor biosynthesis

Sub-pathway: cob(II)yrinate a,c-diamide from sirohydrochlorin (anaerobic route)
Step 6 of 10: Cobalt-precorrin-5B C(1)-methyltransferase, gene cbiD (Bcen_1196), UniProt Q1BWA2, EC 2.1.1.195
  Co-precorrin-5B + S-adenosyl-L-methionine = Co-precorrin-6A + S-adenosyl-L-homocysteine [RHEA:26285]
  Function: Catalyzes the methylation of C-1 in cobalt-precorrin-5B to form cobalt-precorrin-6A.
  Evidence for the pathway: by sequence model
